MNXR161549: Phospholipid: diacylglycerol acyltransferase (18:2(9Z,12Z)/20:5(5Z,8Z,11Z,14Z,17Z)/18:2(9Z,12Z))

Reaction: 1,2-Diacyl-sn-glycerol(18:2(9Z,12Z)/20:5(5Z,8Z,11Z,14Z,17Z)) + Phosphatidylcholine(16:0/18:2(9Z,12Z)) = 1-16:0-2-lysophosphatidylcholine + Triacylglycerol (18:2(9Z,12Z)/20:5(5Z,8Z,11Z,14Z,17Z)/18:2(9Z,12Z))
Not balanced or not checked.

The same reaction in each source database:
- BiGG PLDAGAT_LNA_EPA_LNA_PC_2_c (Phospholipid: diacylglycerol acyltransferase (18:2(9Z,12Z)/20:5(5Z,8Z,11Z,14Z,17Z)/18:2(9Z,12Z))): 1-16:0-2-lysophosphatidylcholine + Triacylglycerol (18:2(9Z,12Z)/20:5(5Z,8Z,11Z,14Z,17Z)/18:2(9Z,12Z)) = Phosphatidylcholine(16:0/18:2(9Z,12Z)) + 1,2-Diacyl-sn-glycerol(18:2(9Z,12Z)/20:5(5Z,8Z,11Z,14Z,17Z))
